MNXR183644: 3-(aryl)acrylate reductase

Reaction: (E)-cinnamate + a reduced electron-transfer flavoprotein = 3-phenylpropanoate + an oxidized electron-transfer flavoprotein
Not balanced or not checked.
Compounds:
- (E)-cinnamate (MNXM1371727; chebi:15669), C9H7O2, charge -1, SMILES O=C([O-])/C=C/C1=CC=CC=C1
- a reduced electron-transfer flavoprotein (MNXM2229; metacycM:ETF-Reduced), C13H13N4O2*, charge 0, SMILES [*]CN1C2=C(C=C(C)C(C)=C2)NC2=C1NC(=O)NC2=O
- 3-phenylpropanoate (MNXM1403; chebi:51057), C9H9O2, charge -1, SMILES O=C([O-])CCC1=CC=CC=C1
- an oxidized electron-transfer flavoprotein (MNXM53428; metacycM:ETF-Oxidized), C13H10N4O2*, charge -1, SMILES [*]CN1C2=CC(C)=C(C)C=C2N=C2C(=O)[N-]C(=O)N=C21
EC numbers: 1.3.8.15 (3-(aryl)acrylate reductase); 1.3.8.M4

The same reaction in each source database:
- MetaCyc RXN-19882: 3-phenylpropanoate + an oxidized electron-transfer flavoprotein + H+ <= trans-cinnamate + a reduced electron-transfer flavoprotein
- ModelSEED rxn40746: H+ + Phenylpropanoate + ETF-Oxidized = (E)-Cinnamate + ETF-Reduced
